# CB1 cannabinoid receptor-interacting protein 1 (gene CNRIP1, UniProt Q17QM9, BMDBP02806)

Organism: Bos taurus
Type: enzyme
Specific function: Suppresses cannabinoid receptor CNR1-mediated tonic inhibition of voltage-gated calcium channels.

## Associated metabolites
Calcium